anthocyanin biosynthesis

Source: MetaCyc pathway diagram

Identifier: PWY-5125

Processes:
1. O2 + 2-oxoglutarate + a (2R,3S,4S)-leucoanthocyanidin => succinate + CO2 + a (4S)- 2,3-dehydroflavan-3,4-diol + H2O
   catalysed by: LDOX; anthocyanidin synthase
2. a (4S)- 2,3-dehydroflavan-3,4-diol + H+ => an anthocyanidin with a 3-hydroxy group + H2O
3. an anthocyanidin with a 3-hydroxy group + UDP-α-D-glucose => UDP + H+ + an anthocyanidin-3-O-β-D-glucoside
   catalysed by: At5g17050; anthocyanidin 3-O-glucosyltransferase
